LPS lipid A biosynthesis in Streptomyces avermitilis (strain ATCC 31267 / DSM 46492 / JCM 5070 / NBRC 14893 / NCIMB 12804 / NRRL 8165 / MA-4680)

Class: Bacterial outer membrane biogenesis

Member: Bifunctional protein GlmU, gene glmU (SAV_3561), UniProt Q82HE8, EC 2.7.7.23, 2.3.1.157
  alpha-D-glucosamine 1-phosphate + acetyl-CoA = N-acetyl-alpha-D-glucosamine 1-phosphate + CoA + H(+) [RHEA:13725]
  N-acetyl-alpha-D-glucosamine 1-phosphate + UTP + H(+) = UDP-N-acetyl-alpha-D-glucosamine + diphosphate [RHEA:13509]
  Cofactors: Mg(2+)
  Location: Cytoplasm
  Evidence for the pathway: by sequence model
